Organism: Staphylococcus aureus (strain JH9)

Member: GTP 3',8-cyclase, gene moaA (SaurJH9_2293), UniProt A5IV50, EC 4.1.99.22
  GTP + AH2 + S-adenosyl-L-methionine = (8S)-3',8-cyclo-7,8-dihydroguanosine 5'-triphosphate + 5'-deoxyadenosine + L-methionine + A + H(+) [RHEA:49576]
  Cofactors: [4Fe-4S] cluster
  Function: Catalyzes the cyclization of GTP to (8S)-3',8-cyclo-7,8-dihydroguanosine 5'-triphosphate.
  Evidence for the pathway: by sequence model
Member: Cyclic pyranopterin monophosphate synthase, gene moaC (SaurJH9_2299), UniProt A5IV56, EC 4.6.1.17
  (8S)-3',8-cyclo-7,8-dihydroguanosine 5'-triphosphate = cyclic pyranopterin phosphate + diphosphate [RHEA:49580]
  Function: Catalyzes the conversion of (8S)-3',8-cyclo-7,8-dihydroguanosine 5'-triphosphate to cyclic pyranopterin monophosphate (cPMP).
  Evidence for the pathway: by sequence model

Pathway: molybdopterin biosynthesis (cofactor biosynthesis) in Staphylococcus aureus (strain JH9).
